CBLL1 (Homo sapiens): relations recorded in Comparative Toxicogenomics Database
Pathway Commons computed the links between genes from records about chemicals. Many just mean that two genes share a chemical or a treatment in the cited papers.

CBLL1 has its state changed by AQP7 [PMID 11972053, 32406909]; AQP9 [PMID 11972053, 19341753, 32406909]; AS3MT [PMID 28537708, 32406909]; CTSL [PMID 23968587, 32406909]; GSTO1 [PMID 16930657, 32406909]; OGA; PNP [PMID 12928150, 19248796, 32406909]; SLCO1B1 [PMID 16479312, 32406909].
CBLL1 is affected by (-)-epigallocatechin 3-gallate [PMID 22079256]; 17beta-hydroxy-5alpha-androstan-3-one [PMID 29581250]; Arsenic [PMID 25304211]; CGP 52608 [PMID 28238834]; N(alpha)-methyl-L-tryptophan [PMID 31054353]; aflatoxin B1 [PMID 20106945, 27153756]; arsenite(3-) [PMID 23974009, 32406909]; atrazine [PMID 22378314]; cadmium atom [PMID 35301059]; calcitriol [PMID 21592394]; cisplatin [PMID 27594783]; cobalt dichloride [PMID 19320972, 19376846, 24386269]; copper(II) sulfate [PMID 19549813]; coumarin [PMID 35688186]; cyclosporin A [PMID 20106945, 21621594]; cylindrospermopsin [PMID 24921660]; deoxynivalenol [PMID 31863870, 35307453]; dicrotophos [PMID 28302478]; doxorubicin [PMID 29803840]; enzyme inhibitor [PMID 23301498]; hydrogen peroxide [PMID 18951874]; leflunomide [PMID 28988120]; methyl methanesulfonate [PMID 23649840, 26011545]; ozone [PMID 35430440]; potassium chromate [PMID 22079256].
CBLL1 is affected by testosterone [PMID 21592394]; valproic acid [PMID 17963808, 21427059, 23179753, 25979313].
CBLL1 is in a complex with G3BP1; RORA.